Dimethylallyl diphosphate biosynthesis in Paracoccus denitrificans (strain Pd 1222)

Class: Isoprenoid biosynthesis

Sub-pathway: dimethylallyl diphosphate from (2E)-4-hydroxy-3-methylbutenyl diphosphate
Step 1 of 1: 4-hydroxy-3-methylbut-2-enyl diphosphate reductase, gene ispH (Pden_3619), UniProt A1B842, EC 1.17.7.4
  isopentenyl diphosphate + 2 oxidized [2Fe-2S]-[ferredoxin] + H2O = (2E)-4-hydroxy-3-methylbut-2-enyl diphosphate + 2 reduced [2Fe-2S]-[ferredoxin] + 2 H(+) [RHEA:24488]
  dimethylallyl diphosphate + 2 oxidized [2Fe-2S]-[ferredoxin] + H2O = (2E)-4-hydroxy-3-methylbut-2-enyl diphosphate + 2 reduced [2Fe-2S]-[ferredoxin] + 2 H(+) [RHEA:24825]
  Cofactors: [4Fe-4S] cluster
  Evidence for the pathway: by sequence model
